MNXR165825: 2-acylglycerol O-acyltransferase

Reaction: CoA (MNXM727276) + a 1,2-diacylglycerol (MNXM738568) = an acyl-CoA (MNXM729257) + a 2-acylglycerol (MNXM734332)
Not balanced or not checked.
Compounds:
- CoA (MNXM727276; chebi:57287), C21H32N7O16P3S, charge -4, SMILES CC(C)(COP(=O)([O-])OP(=O)([O-])OC[C@H]1O[C@@H](N2C=NC3=C2N=CN=C3N)[C@H](O)[C@@H]1OP(=O)([O-])[O-])[C@@H](O)C(=O)NCCC(=O)NCCS
- a 1,2-diacylglycerol (MNXM738568; chebi:49172), C5H6O5*2, charge 0, SMILES [*]C(=O)OCC(CO)OC([*])=O
- an acyl-CoA (MNXM729257; chebi:58342), C22H31N7O17P3S*, charge -4, SMILES [*]C(=O)SCCNC(=O)CCNC(=O)[C@H](O)C(C)(C)COP(=O)([O-])OP(=O)([O-])OC[C@H]1O[C@@H](N2C=NC3=C2N=CN=C3N)[C@H](O)[C@@H]1OP(=O)([O-])[O-]
- a 2-acylglycerol (MNXM734332; chebi:17389), C4H7O4*, charge 0, SMILES [*]C(=O)OC(CO)CO
EC numbers: 2.3.1.22 (2-acylglycerol O-acyltransferase)

The same reaction in each source database:
- Rhea 16741: a 2-acylglycerol + an acyl-CoA = a 1,2-diacylglycerol + CoA
